MetaCyc pathway: thiosulfate disproportionation III (quinone)

1 reaction in ModelSEED biochemistry, ordered through shared intermediates.

1. rxn42407 | unnamed reaction | H+ + Sulfite + H2S + Menaquinones <=> H2S2O3 + Menaquinols

Classes: Tetrathionate Reduction; Thiosulfate Disproportionation; Sulfur Compound Metabolism; Inorganic Nutrient Metabolism; Generation of Precursor Metabolite and Energy; Degradation/Utilization/Assimilation

Contained in: superpathway of tetrathionate reduction (Salmonella typhimurium)